Reaction catalysed:
- 3-hydroxypropanoyl-CoA = acryloyl-CoA + H2O
Rhea reactions: 3-hydroxypropanoyl-CoA = acryloyl-CoA + H2O (RHEA:26518); (3S)-3-hydroxybutanoyl-CoA = (2E)-butenoyl-CoA + H2O (RHEA:26558)

Swiss-Prot proteins (1 in 1 organisms):
- Metallosphaera sedula (strain ATCC 51363 / DSM 5348 / JCM 9185 / NBRC 15509 / TH2): Msed_2001 (A4YI89)

This is EC 4.2.1.116, 3-hydroxypropionyl-CoA dehydratase.
Other names: 3-hydroxypropanoate-CoA dehydratase; 3-hydroxypropionyl-CoA hydro-lyase
Class: Lyases (EC 4.-.-.-) > Carbon-oxygen lyases (EC 4.2.-.-) > Hydro-lyases (EC 4.2.1.-)
Comments:
- Catalyzes a step in the 3-hydroxypropanoate/4-hydroxybutyrate cycle, an autotrophic CO2 fixation pathway found in some thermoacidophilic archaea.
- The enzyme from Metallosphaera sedula acts nearly equally as well on (S)-3-hydroxybutanoyl-CoA but not (R)-3-hydroxybutanoyl-CoA.
